MetaCyc pathway: L-proline degradation

3 reactions in ModelSEED biochemistry, ordered through shared intermediates.

1. rxn00183 | L-Glutamate 5-semialdehyde:NAD+ oxidoreductase | H2O + NAD + L-Glutamate5-semialdehyde => NADH + L-Glutamate + 2 H+ | EC 1.2.1.88, 1.5.1.12; dG'0 -10.8 +/- 0.6 kcal/mol (eQuilibrator)
2. rxn02374 | R03314 | L-Glutamate5-semialdehyde <=> H2O + H+ + 1-Pyrroline-5-carboxylate
3. rxn41295 | unnamed reaction | L-Proline + ETR-Quinones <=> H+ + 1-Pyrroline-5-carboxylate + ETR-Quinols

Classes: Amino Acid Biosynthesis; Proteinogenic Amino Acid Degradation; Amino Acid Degradation; Degradation/Utilization/Assimilation